Pathway: L-tryptophan biosynthesis
Organism: Ruthia magnifica subsp. Calyptogena magnifica

Class: Amino-acid biosynthesis

Sub-pathway: L-tryptophan from chorismate
Step 2 of 5: Anthranilate phosphoribosyltransferase, gene trpD (Rmag_0112), UniProt A1AVF1, EC 2.4.2.18
  N-(5-phospho-beta-D-ribosyl)anthranilate + diphosphate = 5-phospho-alpha-D-ribose 1-diphosphate + anthranilate [RHEA:11768]
  Cofactors: Mg(2+)
  Function: Catalyzes the transfer of the phosphoribosyl group of 5-phosphorylribose-1-pyrophosphate (PRPP) to anthranilate to yield N-(5'-phosphoribosyl)-anthranilate (PRA).
  Evidence for the pathway: by sequence model
Step 5 of 5: Tryptophan synthase alpha chain, gene trpA (Rmag_1025), UniProt A1AXS3, EC 4.2.1.20
  (1S,2R)-1-C-(indol-3-yl)glycerol 3-phosphate + L-serine = D-glyceraldehyde 3-phosphate + L-tryptophan + H2O [RHEA:10532]
  Function: The alpha subunit is responsible for the aldol cleavage of indoleglycerol phosphate to indole and glyceraldehyde 3-phosphate.
  Evidence for the pathway: by sequence model
Step 5 of 5: Tryptophan synthase beta chain, gene trpB (Rmag_1031), UniProt A1AXS9, EC 4.2.1.20
  (1S,2R)-1-C-(indol-3-yl)glycerol 3-phosphate + L-serine = D-glyceraldehyde 3-phosphate + L-tryptophan + H2O [RHEA:10532]
  Cofactors: pyridoxal 5'-phosphate
  Evidence for the pathway: by sequence model
